Curated chemical-gene interactions, Comparative Toxicogenomics Database
Organism: Mus musculus

The compound results in increased activity of promoter:
- Gsta3 (PMID 19232536)

Interactions in context:
- the compound promotes the reaction [Lipopolysaccharides results in increased expression of IL10 mRNA] (PMID 15933225)
- the compound promotes the reaction [Lipopolysaccharides results in increased expression of IL10 protein] (PMID 15933225)
- the compound inhibits the reaction [Lipopolysaccharides results in increased expression of IL12A mRNA] (PMID 15933225)
- the compound inhibits the reaction [Lipopolysaccharides results in increased expression of IL12B mRNA] (PMID 15933225)

Compound: methyl isothiocyanate (MeSH C005227)
